Pathway: L-methionine biosynthesis via de novo pathway
Organism: Burkholderia mallei (strain ATCC 23344)

Class: Amino-acid biosynthesis

Sub-pathway: L-methionine from L-homocysteine (MetE route)
Step 1 of 1: 5-methyltetrahydropteroyltriglutamate--homocysteine methyltransferase, gene metE (BMA0467), UniProt Q62LZ2, EC 2.1.1.14
  5-methyltetrahydropteroyltri-L-glutamate + L-homocysteine = tetrahydropteroyltri-L-glutamate + L-methionine [RHEA:21196]
  Cofactors: Zn(2+)
  Function: Catalyzes the transfer of a methyl group from 5-methyltetrahydrofolate to homocysteine resulting in methionine formation.
  Evidence for the pathway: by sequence model

Sub-pathway: O-succinyl-L-homoserine from L-homoserine
Step 1 of 1: Homoserine O-succinyltransferase, gene metXS (BMA3246), UniProt Q62F07, EC 2.3.1.46
  L-homoserine + succinyl-CoA = O-succinyl-L-homoserine + CoA [RHEA:22008]
  Location: Cytoplasm
  Function: Transfers a succinyl group from succinyl-CoA to L-homoserine, forming succinyl-L-homoserine.
  Evidence for the pathway: by sequence model
